# LexA regulon

Organism: Anoxybacillus flavithermus WK1
Source: RegPrecise 3
Regulator type: Transcription factor
Regulation mode: repressor
Size: 26 genes in 11 operons
Method: comparative genomics reconstruction; positions are relative to the first gene's start codon

Regulated operons:
- yqhH-yqhG. Site: TCAAACAAGAGTTCTT at -274 (score 4.6). Genes: yqhH (Aflv_0914): Uncharacterized ATP-dependent helicase YqhH, SNF2 family; yqhG (Aflv_0913): Hypothetical protein.
- yneB-ynzC-tkt-yneF. Sites: ACAAACATAAGTTCGA at -404 (score 5.2); ACGAACAAAAGTTCTC at -375 (score 4.9); ACAAACAAATGTTCTA at -347 (score 5). Genes: yneB (Aflv_1504): Site-specific recombinase, DNA invertase; ynzC (Aflv_1503): Hypothetical protein; tkt (Aflv_1502): Transketolase (EC 2.2.1.1); yneF (Aflv_1501): Hypothetical protein.
- uvrB-uvrA. Site: TAGAATATTTGTTCGT at -81 (score 5.1). Genes: uvrB (Aflv_2547): Excinuclease ABC subunit B; uvrA (Aflv_2546): Excinuclease ABC subunit A.
- sda. Sites: AAAAACCGACGTTTTT at -181 (score 4); CAGAACGATTGTTCTT at -57 (score 4.4). Genes: sda (Aflv_0810): Sporulation inhibitor sda.
- Aflv_0710-ruvA-ruvB. Site: CAGAAGATTCGTTTGA at -282 (score 4.1). Genes: Aflv_0710: forespore regulator of the sigma-K checkpoint; ruvA (Aflv_0711): holliday junction DNA helicase, subunit A; ruvB (Aflv_0712): holliday junction DNA helicase, subunit B.
- parE-parC. Site: AGAAACAAATGTTCTT at -30 (score 4.7). Genes: parE (Aflv_1444): Topoisomerase IV subunit B (EC 5.99.1.-); parC (Aflv_1443): Topoisomerase IV subunit A (EC 5.99.1.-).
- lexA. Sites: TAGAACATTTGTTTGT at -110 (score 5.2); GAGAACTTTTGTTCGT at -82 (score 4.8); TCGAACTTATGTTTGT at -53 (score 5.2). Genes: lexA (Aflv_1506): SOS-response transcriptional repressor.
- pcrA-ligA-yerH. Site: GAGAACATATGTTTTG at -13 (score 4.5). Genes: pcrA (Aflv_0246): ATP-dependent DNA helicase; ligA (Aflv_0247): NAD-dependent DNA ligase; yerH (Aflv_0248): Putative lipoprotein.
- yhjE-addB-addA-sbcD-sbcC-yisB. Sites: GCGAACAAATGATCGA at -174 (score 4.3); TAAAACATATGCTTGA at 34 (score 4.3). Genes: yhjE (Aflv_2232): Alkaline phosphatase like protein; addB (Aflv_2231): ATP-dependent deoxyribonuclease (subunit B); addA (Aflv_2230): ATP-dependent deoxyribonuclease (subunit A); sbcD (Aflv_2229): DNA repair exonuclease subunit D; sbcC (Aflv_2228): DNA repair exonuclease subunit C; yisB (Aflv_2227): Putative nuclease component.
- recA. Site: ACGAACATCTATTCGT at 34 (score 4.7). Genes: recA (Aflv_1530): Recombination protein A.
- xkdA. Site: AAGAACATATGTTTGT at -54 (score 5.4). Genes: xkdA (Aflv_0776): Phage-like element PBSX protein xkdA.

Biological process: SOS response
Effector: DNA damage
Regulator family: LexA
Regulator locus tag: Aflv_1506
Regulog: LexA - Bacillales
